MNXR140595: reaction in the MetaNetX namespace

Reaction: diphosphate (MNXM11) + (E,E)-farnesyl-5,7-dihydroxy-4,6-dimethylphthalide (MNXM148238) + H(+) (MNXM1) = (2E,6E)-farnesyl diphosphate (MNXM1363833) + 5,7-dihydroxy-4,6-dimethylphthalide (MNXM147844)
Mass and charge balanced.
Compounds:
- diphosphate (MNXM11; chebi:33019), HO7P2, charge -3, SMILES [H]OP(=O)([O-])OP(=O)([O-])[O-]
- (E,E)-farnesyl-5,7-dihydroxy-4,6-dimethylphthalide (MNXM148238; chebi:232430), C25H33O4, charge -1, SMILES CC(C)=CCC/C(C)=C/CC/C(C)=C/C[C@@]1(C)C(=O)C(C)=C([O-])C2=C1COC2=O
- H(+) (MNXM1; mnx:PROTON), H, charge 1, SMILES [H+]
- (2E,6E)-farnesyl diphosphate (MNXM1363833; chebi:175763), C15H25O7P2, charge -3, SMILES CC(C)=CCC/C(C)=C/CC/C(C)=C/COP(=O)([O-])OP(=O)([O-])[O-]
- 5,7-dihydroxy-4,6-dimethylphthalide (MNXM147844; chebi:232027), C10H10O4, charge 0, SMILES CC1=C(O)C(C)=C(O)C2=C1COC2=O
EC numbers: 2.5.1

The same reaction in each source database:
- MetaCyc RXN-16078: 5,7-dihydroxy-4,6-dimethylphthalide + (2E,6E)-farnesyl diphosphate => farnesyl-5,7-dihydroxy-4,6-dimethylphthalide + diphosphate
- Rhea 82615: 5,7-dihydroxy-4,6-dimethylphthalide + (2E,6E)-farnesyl diphosphate = (E,E)-farnesyl-5,7-dihydroxy-4,6-dimethylphthalide + diphosphate + H(+)
- ModelSEED rxn43217: Farnesyldiphosphate + 5,7-dihydroxy-4,6-dimethylphthalide = PPi + 2 H+ + farnesyl-5,7-dihydroxy-4,6-dimethylphthalide
